IL1RAP
Organism: Homo sapiens

Complexes listed under this subunit:
- IL1R2, IL1RAP [ICELLNET; PMID 24332029, 20959797]
- IL1RAP-KIT complex: KIT, IL1RAP [CORUM; PMID 20200353]
- IL1RAP-IL1RL1-KIT complex: KIT, IL1RL1, IL1RAP [CORUM; PMID 20200353]
- IL1R1, IL1RAP [CellChatDB, Cellinker, Guide2Pharma, ICELLNET, KEGG-MEDICUS, SPIKE; PMID 24332029, 20959797]
- IL33_receptor: IL1RL1, IL1RAP [CellChatDB, CellPhoneDB, Cellinker, Guide2Pharma, ICELLNET; PMID 24332029, 20959797]
- IL33 receptor-ligand complex: IL33, IL1RL1, IL1RAP [ComplexPortal; PMID 27091974, 14755292, 23980170, 27640624; PDB:4KC3]
- IL36_receptor: IL1RL2, IL1RAP [CellChatDB, CellPhoneDB, Cellinker, Guide2Pharma, ICELLNET; PMID 24332029, 25673295, 20959797]
- Interleukin-36G receptor ligand complex: IL1RL2, IL1RAP, IL36G [ComplexPortal; PMID 31736959, 34365521, 24935927, 14755292, 31191535, 35679693]
- Interleukin-36B receptor ligand complex: IL1RL2, IL1RAP, IL36B [ComplexPortal; PMID 31736959, 34365521, 21965679, 14755292, 31191535, 35679693]
- IL1_receptor_inhibitor: IL1B, IL1R2, IL1RAP [CellPhoneDB, ComplexPortal, PDB; PMID 20802483, 27264686, 23847621, 14755292, 33391283; PDB:3o4o, PDB:3O4O]
- Interleukin-36A receptor ligand complex: IL1RL2, IL1RAP, IL36A [ComplexPortal; PMID 35177818, 31736959, 34365521, 21965679, 14755292, 31191535, 35679693]
- Interleukin-1 alpha decoy receptor-ligand type 2 complex: IL1A, IL1R2, IL1RAP [ComplexPortal; PMID 20802483, 27264686, 33482337, 23847621, 14755292, 33391283]
- Precursor interleukin-1 alpha-soluble receptor type 1 complex: IL1A, IL1R1, IL1RAP [ComplexPortal; PMID 27264686, 33482337, 23847621, 14755292, 33391283, 26656658, 29247991; PDB:2ILA, PDB:2KKI]
- IL1_receptor: IL1B x2, IL1R1 x2, IL1RAP x2 [CellPhoneDB, ComplexPortal, PDB; PMID 30893590, 31281320, 27264686, 23847621, 28534174, 14755292, 33391283, 35269739, 28495184; PDB:1ITB, PDB:4GAF, PDB:4dep, PDB:4DEP]